ditryptophenaline biosynthetic gene cluster (FunBGCs FBGC00362)

Organism: Aspergillus flavus CA14
Core enzymes: NRPS

Genes, in cluster order
- dtpC (AFCA_007886; UDD60493.1): cytochrome P450 monooxygenase DtpC
- dtpB (AFCA_007887; UDD60494.1): methyltransferase DtpB
- dtpA (AFCA_007888; UDD60495.1): nonribosomal peptide synthetase DtpA

References: PMID 24677498, doi:10.1002/cbic.201300751